Organism: Homo sapiens
Source: DisGeNet, disease

Members (27):
ACVR1, AR, BRAF, DLL3, ESR1, ESR2, FGFR1, HEY1, HEY2, HGF, HIF1A, KIAA1549, KRAS, LATS1, LATS2, MET, MMP3, MMP9, NCOA3, NDRG1, NF1, NOTCH1, NOTCH2, NTRK2, PTPN11, RAF1, SRGAP3

Category: Pilocytic Astrocytoma